Zinc finger protein 43 (gene ZNF43, UniProt P17038, HMDBP10919, locus 19p13.1-p12); also called Zinc finger protein 39, Zinc finger protein HTF6, Zinc finger protein KOX27

Organism: Homo sapiens
Location: Nucleus (Probable)
General function: Involved in zinc ion binding
Specific function: May be involved in transcriptional regulation
Domains: KRAB; (PF01352), zf-C2H2 (PF00096)

Associated metabolites
Zinc

Gene Ontology
Component: intracellular; cell part
Function: cation binding; ion binding; metal ion binding; nucleic acid binding; binding; transition metal ion binding; zinc ion binding
Process: regulation of macromolecule metabolic process; biological regulation; regulation of biological process; regulation of metabolic process; regulation of gene expression; regulation of transcription; regulation of transcription, dna-dependent

References
PMID 14702039, PMID 15489334, PMID 17974005, PMID 16959974, PMID 15057824, PMID 2288909, PMID 1711675, PMID 2023909